Trp Operon (SMP0000981, PW000965)

Organism: Escherichia coli
Category: Metabolite Pathway / Signaling

Summary
The trp operon in E. coli contains five genes that produce proteins that are used in the production of the amino acid tryptophan when needed by the cell. When tryptophan levels in the cell are high, tryptophan binds to the trp operon repressor protein, which activates it. The activated repressor then binds to the operator, preventing RNA polymerase from binding and transcribing the operon. However, when tryptophan concentrations in the cell are low, it doesn't bind to the repressor, preventing it from binding to the operator, and allowing transcription until the terminator after the trpA gene is reached. The trp operon is also regulated by the amount of useable trp tRNA present. Upon start of transcription, the leader peptide, encoded by the trpL gene, will begin to be transcribed. Because this peptide contains two trp residues next to each other, and trp is a relatively uncommon amino acid, if there is a low concentration of trp tRNA in the cell, it can cause the leader peptide to stall during transcription. This allows for the section of mRNA immediately after the stalled ribosome to form the anti-termination hairpin. This hairpin prevents the formation of the terminal hairpin that contains a termination sequence that would stop transcription after the leader peptide. Because the anti-termination hairpin is allowed to form, transcription of the rest of the operon can continue. However, when the cell contains a high concentration of trp tRNA, the transcription does not stall, which allows for the formation of the transcription terminator to form before the rest of the genes in the operon, preveinting their transcription. The trpE and trpD genes encode for anthranilate synthase components 1 and 2 respectively. These combine to create anthranilate synthase, which produces anthranilate and pyruvate from chorismate. The trpC gene encodes the tryptophan biosynthesis protein that takes the anthranilate from the previous protein and converts it in two steps to indole-3-glycerol. Finally, the trpB and trpA genes encode for tryptophan beta and alpha subunits respectively. Two of each subunit come together to form tryptophan synthase. This protein then takes the previous compound, as well as a molecule of L-serine, and catalzes their conversion into tryptophan, as well as water and D-glyceraldehyde-3-phosphate.

Proteins
Trp operon repressor; Tryptophan synthase beta chain (trpB, P0A879); Tryptophan synthase alpha chain (trpA, P0A877); trp operon leader peptide (trpL, P0AD92); Tryptophan biosynthesis protein trpCF (trpC, P00909); Anthranilate synthase component II (trpD, P00904); Anthranilate synthase component 1 (trpE, P00895)

Metabolites
L-Tryptophan

Reactions
1. trp operon leader peptide => trp operon leader peptide (trpL); in Cytosol
2. trp operon leader peptide => ρ-independent terminator; in Cytosol
3. ρ-independent terminator => Anthranilate synthase component 1; in Cytosol
4. Anthranilate synthase component 1 + Anthranilate phosphoribosyltransferase => anthranilate synthase (trpE, trpD); in Cytosol
5. Tryptophan repressor + L-Tryptophan => activated Tryptophan repressor; in Cytosol
6. Promoter <=> operator; in Cytosol
7. Tryptophan synthase β chain => tryptophan synthase, β subunit dimer (trpB); in Cytosol
8. Anthranilate isomerase => Tryptophan biosynthesis protein trpCF (trpC); in Cytosol
9. Tryptophan synthase α chain => Tryptophan synthase alpha chain (trpA); in Cytosol
10. Tryptophan synthase α chain => ρ-independent terminator; in Cytosol

Regulation
activated Tryptophan repressor inhibits (-) operator
tRNA(Trp) activates (+) ρ-independent terminator

References
PMID 18374625, PMID 2345136, PMID 7038627, PMID 7021857, PMID 9097039, PMID 6283099, PMID 7007653, PMID 6355484, PMID 1309752, PMID 8095913, PMID 4863752, PMID 388433, PMID 781271, PMID 118451